Curated chemical-gene interactions, Comparative Toxicogenomics Database
Organism: Gallus gallus

The compound results in increased expression of mRNA:
- APOV1, CYP7B1, FGF19 (PMID 33683738)

The compound results in decreased expression of mRNA:
- AVD, IGF1 (PMID 33683738)

Effects on cell and tissue processes:
- the compound results in increased positive regulation of cell death, in Liver, Hepatocytes (PMID 33683738)

Compound: bisphenol E (MeSH C000705701)
